Reaction: a [histone H4] N6-methyl-L-lysine-20 + S-adenosyl-L-methionine = a [histone H4] N6,N6-dimethyl-L-lysine-20 + S-adenosyl-L-homocysteine + H(+)
Mass and charge balanced.
Compounds:
- a [histone H4] N6-methyl-L-lysine-20 (MNXM1089759; metacycM:Histone-H4-K20m1), C7H15N2O*2, charge 1, SMILES [*]N[C@@H](CCCC[NH2+]C)C([*])=O
- S-adenosyl-L-methionine (MNXM1363767; chebi:59789), C15H23N6O5S, charge 1, SMILES C[S+](CC[C@H]([NH3+])C(=O)[O-])C[C@H]1O[C@@H](N2C=NC3=C2N=CN=C3N)[C@H](O)[C@@H]1O
- a [histone H4] N6,N6-dimethyl-L-lysine-20 (MNXM1089760; metacycM:Histone-H4-K20m2), C8H17N2O*2, charge 1, SMILES [*]N[C@@H](CCCC[NH+](C)C)C([*])=O
- S-adenosyl-L-homocysteine (MNXM1102167; chebi:57856), C14H20N6O5S, charge 0, SMILES NC1=NC=NC2=C1N=CN2[C@@H]1O[C@H](CSCC[C@H]([NH3+])C(=O)[O-])[C@@H](O)[C@H]1O
- H(+) (MNXM1; mnx:PROTON), H, charge 1, SMILES [H+]

The same reaction in each source database:
- MetaCyc: S-adenosyl-L-methionine + a [histone H4] N6-methyl-L-lysine-20 => S-adenosyl-L-homocysteine + a [histone H4] N6,N6-dimethyl-L-lysine-20 + H+

Names: [histone H4]-N-methyl-L-lysine(20) N-methyltransferase
EC numbers: 2.1.1.362 ([histone H4]-N-methyl-L-lysine(20) N-methyltransferase)
Source identifiers: MetaCyc RXN-20609
MetaNetX MNXR164954
